A pathway in Danio rerio.


Also drawn, without a connecting line: bmp2b; mitfa; egr2b; bmp7a; pah; plp1a; bmp7b; csf1r (csf1ra); plp1b; wnt8a; ednrb1 (ednrba); mbp (mbpa); kita; mbz (mpz); kitb; dlx3b; pax3a; ret1; tyr; pax7a; tyrp1b; msxe (msx1a); dlx1a; dct; msxc (msx3); dlx2a; silva (pmela); msxb (msx1b); dlx4a; silvb (pmelb); zic1; dlx4b; oca2; zic2a; dlx5a; slc45a2; zic2b; slc24a5; zic3; ltk; zic5; gch2; gchfr; pts; spra; snai1b; aox3 (aox5); foxd3; pcbd1; sox10; qdpra; twist1a; qdprb1 (qdprb.1); twist1b; sox9b; id2a; tfap2a; myca; phox2b (phox2bb); bcmo1 (bco1)

Members (60): snai1b, dlx4b, bco1, dlx3b, pah, plp1b, csf1ra, plp1a, ednrba, pmelb, mbpa, qdprb.1, zic2b, msx1b, twist1a, twist1b, kitb, pts, bmp7a, tyrp1b, msx1a, zic5, foxd3, zic1, aox5, mpz, tyr, bmp2b, gchfr, wnt8a, dlx2a, myca, ltk, phox2bb, tfap2a, pcbd1, pax3a, sox10, egr2b, sox9b, dlx1a, qdpra, slc45a2, ret, mitfa, bmp7b, spra, dlx4a, zic2a, kita, dct, dlx5a, msx3, pmela, oca2, pax7a, slc24a5, id2a, zic3, gch2

This is the pathway: Neural crest development
Danio rerio pathway, WikiPathways WP548
Classified as: signaling pathway pertinent to development

This pathway displays genes required for different processes in neural crest development. It is based on genetic and signaling interactions.

Diagram labels: Induction signals; pigmentation; glia; neural plate border specifiers; enteric neurons; melanin synthesis; branchial arches; iridophores; pteridin syntesis; neural crest specifiers
Literature for components:
- bcmo1 (bco1): PMID 12668631
- ltk: PMID 18369445
References:
- Meulemans D et al. (2004) Gene-regulatory interactions in neural crest evolution and development. Dev Cell. PMID 15363405
- Meulemans D et al. (2005) Central role of gene cooption in neural crest evolution. J Exp Zoolog B Mol Dev Evol. PMID 15880502
- Gammill LS et al. (2003) Neural crest specification: migrating into genomics. Nat Rev Neurosci. PMID 14523379
- Donoghue PC et al. (2008) The origin and evolution of the neural crest. Bioessays. PMID 18478530
- Lampert JM et al. (2003) Provitamin A conversion to retinal via the beta,beta-carotene-15,15'-oxygenase (bcox) is essential for pattern formation and differentiation during zebrafish embryogenesis. Development. PMID 12668631
- Lopes SS et al. (2008) Leukocyte tyrosine kinase functions in pigment cell development. PLoS Genet. PMID 18369445